Data on one enzyme class from the literature (BRENDA)
Reaction: N-acetyl-alpha-neuraminate = N-acetyl-beta-neuraminate

Natural substrates and products:
- N-acetyl-alpha-neuraminate -> N-acetyl-beta-neuraminate (probably facilitates sialidase-negative bacteria to compete sucessfully for limited amounts of extracellular Neu5Ac, which is likely taken up in he beta-anomer. In addition, the rapid removal of sialic acid from solution might be advantageous to the bacterium to damp down host responses); Escherichia coli [Severi 2008]

Substrates and products:
- N-acetyl-alpha-neuraminate -> N-acetyl-beta-neuraminate (the enzyme converts alpha-N-acetylneuranimic acid to the beta-anomer, accelerating the equilibrium between the alpha- and beta-anomers); Escherichia coli [Severi 2008]

Function:
- physiological function (probably facilitates sialidase-negative bacteria to compete sucessfully for limited amounts of extracellular Neu5Ac, which is likely taken up in he beta-anomer. In addition, the rapid removal of sialic acid from solution might be advantageous to the bacterium to damp down host responses); Escherichia coli [Severi 2008]

Localisation:
- periplasm; Escherichia coli [Severi 2008]

Variants:
- E209A (the mutant of YjhT is severely impaired in its ability to enhance the mutarotation rate above the spontaneous rate. Circular dichroism spectrum of the mutant is indistinguishable from that of the wild-type protein, suggesting that the phenotype is not because of misfolding of YjhT); Escherichia coli [Severi 2008]
- E325A (mutation has no effect on the activity); Escherichia coli [Severi 2008]
- H278A (mutation has no effect on the activity); Escherichia coli [Severi 2008]
- K11A (mutation has no effect on the activity); Escherichia coli [Severi 2008]
- K283A (mutation has no effect on the activity); Escherichia coli [Severi 2008]
- R215A (mutant shows a decreased but observable activity. Circular dichroism spectrum of the mutant is indistinguishable from that of the wild-type protein, suggesting that the phenotype is not because of misfolding of YjhT); Escherichia coli [Severi 2008]
- Y309A (mutation has no effect on the activity); Escherichia coli [Severi 2008]

Subunits:
- dimer (2 * 38685, electrospray mass spectrometry); Escherichia coli [Severi 2008]

Molecular weight:
- 38685 Da (2 * 38685, electrospray mass spectrometry); Escherichia coli [Severi 2008]
- 73900 Da (equilibrium sedimentation); Escherichia coli [Severi 2008]

Crystal structure:
- vapor diffusion method, 1.5 A resolution; Escherichia coli [Severi 2008]

Cloning:
- expression in Escherichia coli; Escherichia coli [Severi 2008]

Enzyme: EC 5.1.3.24: N-acetylneuraminate epimerase.
Class: Isomerases > Racemases and epimerases > Acting on carbohydrates and derivatives
Synonyms: N-acetylneuraminate mutarotase, sialic acid epimerase, YjhT
MetaCyc pathways: N-acetylneuraminate and N-acetylmannosamine degradation I; N-acetylneuraminate and N-acetylmannosamine degradation II
Protein:
- nanM (P39371); Escherichia coli [Severi 2008]
Names used:
- N-acetylneuraminate mutarotase; Escherichia coli [Severi 2008]
- sialic acid epimerase; Escherichia coli [Severi 2008]
- YjhT; Escherichia coli [Severi 2008]

References:
[Severi 2008] Severi, E.; Müller, A.; Potts, J.R.; Leech, A.; Williamson, D.; Wilson, K.S.; Thomas, G.H. Sialic acid mutarotation is catalyzed by the Escherichia coli beta-propeller protein YjhT (2008), J. Biol. Chem., 283, 4841-4849.